Clotrimazole
Rattus norvegicus, Comparative Toxicogenomics Database, MeSH D003022

Clotrimazole results in increased expression of mRNA:
- Acp2, Adamts7, Adora2a, Aebp1, Agfg1, Ak6, Aldh9a1, Ankrd40, Atp5f1c, Atp5pb, Atp5pd, Atpaf2, Azi2, Batf3, Bicd2, Bri3bp, C1qtnf5, Calr, Cd81, Cd93, Chchd1, Chst1, Cimap1c, Cisd2, Clcn3, Cnn2, Col6a2, Commd2, Coro2b, Cox7a2, Cox8a, Creb3l2, Dab2, Dbn1, Dchs1, Ddx39a, Doc2b, Dok4, Dph3, Dpm1, Eid2, Eng, Epb41l2, Esam, Fam120b, Niban1, Fam167b, Fanci, Fhl2, Fstl1, Fxyd5, Gemin7l1, Glrx2, Grina, Guca1a, Gucy1a1, H2bc14, Hip1, Hmgb1, Hspa4, Hspe1, Igf2bp2, Il34, Inpp5d, Itga9, Itgb1, Itih3, Loxl1, Marcks, Mark3, Mcfd2, Mllt3, Myct1, Myef2, Myl9, Myo16, Myo1b, Ndfip2, Ndufa5, Ndufaf7, Ndufb5, Ndufs3, Ndufs6, Nid1, Nipsnap3b, Nsfl1c, Nudcd2, Optn, Orc1, Pdgfrb, Pdhx, Pdia4, Pex2, Pla1a, Plekho1, Podxl, Pole3, Prkch, Prrx1, Psip1, Ptgfrn, Rab11fip4, Rad18, Rasip1, Rbp2, Rfc2, Rgs5, Rps27l, Schip1, Sdhd, Sgk1, Sipa1, Snrnp27, Sord, Sptssa, Srp9, Srpx2, Stac, Tagln, Tafazzin, Tgfb1, Tmed4, Tmed7, Tmem88, Tmem97, Cnot12, Tpm2, Traf4, Trpc6, Tubb2a, Txlna, Uqcr10, Vash2, Ints14, Zfp407 (PMID 30047161)
- Cyp2b2, Cyp3a23-3a1, Gsta2, Odc1 (PMID 12971794)
- Cyp2b1 (PMID 36356836)
- Mir96 (PMID 27427493)

Clotrimazole results in decreased expression of mRNA:
- Adam22, Adamts12, Adamtsl5, Adar, Apoe, Arrdc1, Atrip, Bbs4, Bckdha, Bhlhe22, Btf3, C1qtnf1, Cacnb1, Casp12, Ccdc17, Ccdc28a, Ccsap, Cdip1, Cdkn2aip, Chd2, Clk2, Col1a1, Col7a1, Col9a2, Cpap, Cpz, Crisp1, Cyp2j3, Dclk1, Dscam, Eps8l1, Ern1, Fam110b, Fam124a, Galr2, Ganc, Gap43, Garin5a, Gldn, Gpc3, Gpr62, Gramd1a, Gse1, Gstm2, Herc1, Hps4, Ifi44, Ifnar2, Igsf10, Ip6k2, Kcnj1, Kdm4a, Lcat, Lhfpl5, Lims2, Lipg, Lrp1, Lsamp, Ltbp4, Mapt, Mbnl1, Mfap2, Mipol1, Mturn, Mxra8, Naaladl2, Nacc2, Nedd4, Nipsnap1, Nob1, Nrcam, Nudt12, P2rx3, Pcnx4, Phf1, Pias1, Pink1, Plau, Plch2, Ppm1j, Ppp1r9a, Prkd2, Prss41, Rab9a, Raet1l, Ralbp1, Rftn2, Rgs9bp, Rilpl1, Rnf8, Rps6kb2, Rsbn1, Senp7, Senp8, Serpinf1, Siglec1, Slc25a14, Snx16, Snx24, Snx33, Srpx, Sspn, Styxl1, Surf1, Syne2, Tet3, Tgfbi, Thap3, Tmem116, Tmem39b, Tmprss9, Tnxa-ps1, Tstd2, Ttc33, U2surp, Upf2, Wnt2, Xpo4, Zbtb10, Zfp458, Zscan2 (PMID 30047161)
- Sult1a1, Sult2a1 (PMID 9566755)
- Rgn (PMID 12971794)

Clotrimazole results in increased expression of protein:
- Cyp1a1, Cyp1a2, Cyp2b1, Cyp2b2 (PMID 7986207)

Clotrimazole results in increased activity of protein:
- Cyp2b1, Ephx1 (PMID 1372805)
- Nr1i2 (PMID 23899473)
- Nr1i3 (PMID 27732639)

Clotrimazole results in decreased activity of protein:
- Nr1i3 (PMID 23899473)
- Slc19a1 (PMID 17482559)

Clotrimazole results in decreased expression of protein:
- Cyp2c11 (PMID 7986207)

Clotrimazole binds to protein:
- Nr1i3 (PMID 21778469)

Clotrimazole results in increased activity of protein alternative form:
- Nr1i3 (PMID 21778469)

Clotrimazole results in increased activity of protein mutant form:
- Nr1i3 (PMID 21778469)

Interactions in context:
- Clotrimazole inhibits the reaction [CYP1A2 protein results in increased metabolism of 3-cyano-7-ethoxycoumarin] (PMID 19858067)
- Clotrimazole inhibits the reaction [CYP2A2 protein results in increased metabolism of 7-benzyloxyquinoline] (PMID 19858067)
- Clotrimazole inhibits the reaction [CYP2B1 protein results in increased metabolism of 7-benzyloxy-4-trifluoromethylcoumarin] (PMID 19858067)
- Clotrimazole inhibits the reaction [CYP2C11 protein results in increased metabolism of 7-methoxy-4-trifluoromethylcoumarin] (PMID 19858067)
- Clotrimazole inhibits the reaction [CYP2C6 protein results in increased metabolism of 7-methoxy-4-trifluoromethylcoumarin] (PMID 19858067)
- Clotrimazole inhibits the reaction [CYP2D2 protein results in increased metabolism of 3-(2-(N,N-diethyl-N-methylammonium)ethyl)-7-methoxy-4-methylcoumarin] (PMID 19858067)
- Clotrimazole inhibits the reaction [CYP3A2 protein results in increased metabolism of 7-benzyloxyquinoline] (PMID 19858067)
- Clotrimazole inhibits the reaction [CYP3A23-3A1 protein results in increased metabolism of 7-benzyloxyquinoline] (PMID 19858067)
- androstan-3-ol inhibits the reaction [Clotrimazole results in increased activity of NR1I3 protein mutant form] (PMID 21778469)
- Clotrimazole inhibits the reaction [androstan-3-ol results in decreased activity of NR1I3 protein alternative form] (PMID 21778469)
- Clotrimazole inhibits the reaction [Imidazoles results in decreased activity of NR1I3 protein alternative form] (PMID 21778469)
- Imidazoles inhibits the reaction [Clotrimazole results in increased activity of NR1I3 protein mutant form] (PMID 21778469)
- Clotrimazole inhibits the reaction [SLC19A1 protein results in increased uptake of Methotrexate] (PMID 17482559)
- Clotrimazole inhibits the reaction [Adenosine Diphosphate Ribose promotes the reaction [TRPM2 protein results in increased transport of Calcium]] (PMID 21900507)

Effects on cell and tissue processes:
- Clotrimazole results in decreased cell population proliferation, in Brain, Cell Line, Tumor (PMID 16121977)
- Clotrimazole results in decreased cell population proliferation, in Brain (PMID 16121977)
- Clotrimazole results in decreased cholesterol biosynthetic process, in Lens, Crystalline, Cells, Cultured (PMID 34890705)
- [Clotrimazole results in decreased cholesterol biosynthetic process] which results in decreased abundance of Cholesterol, in Lens, Crystalline, Cells, Cultured (PMID 34890705)
- Clotrimazole affects glutathione metabolic process, in Lens, Crystalline, Cells, Cultured (PMID 34890705)
- [Clotrimazole affects glutathione metabolic process] which results in decreased abundance of Glutathione, in Lens, Crystalline, Cells, Cultured (PMID 34890705)
- Clotrimazole affects maintenance of lens transparency, in Lens, Crystalline, Cells, Cultured (PMID 34890705)
- Clotrimazole results in decreased membrane lipid catabolic process (PMID 1884432)
- Clotrimazole inhibits the reaction [rutecarpine results in increased positive regulation of potassium ion export across plasma membrane], in Colon, Intestinal Mucosa (PMID 18187619)
